Regulon: NAC075 regulon
Species: Arabidopsis thaliana
Database: AGRIS AtRegNet
Regulator gene: AT4G29230, NAC domain containing protein 75

Activated targets (1):
- VND7 (AT1G71930), vascular related NAC-domain protein 7: direct, PMID 25265867

Targets with no stated sign (1):
- REV (AT5G60690), Homeobox-leucine zipper family protein / lipid-binding START domain-containing protein: direct, Taylor-Teeples et al. 2014, PMID 25533953
